Organism: Homo sapiens

Regulation collected from pathway and interaction resources:
1. Binding partners, no direction known: PHYHIP [HPRD, SPIKE; PMID 16169070]

Intercellular roles and location: intracellular, transmembrane

Target: MAGED4B
Identifier: Q96JG8
Protein name: Melanoma-associated antigen D4